CTP biosynthesis via de novo pathway in Streptococcus pyogenes serotype M6 (strain ATCC BAA-946 / MGAS10394)

Class: Pyrimidine metabolism

Sub-pathway: UDP from UMP (UMPK route)
Step 1 of 1: Uridylate kinase, gene pyrH (M6_Spy0404), UniProt Q5XDH4, EC 2.7.4.22
  UMP + ATP = UDP + ADP [RHEA:24400]
  Regulation: Allosterically activated by GTP. Inhibited by UTP.
  Location: Cytoplasm
  Function: Catalyzes the reversible phosphorylation of UMP to UDP.
  Evidence for the pathway: by sequence model

Sub-pathway: CTP from UDP
Step 2 of 2: CTP synthase, gene pyrG (M6_Spy1618), UniProt Q5XA10, EC 6.3.4.2
  UTP + L-glutamine + ATP + H2O = CTP + L-glutamate + ADP + phosphate + 2 H(+) [RHEA:26426]
  L-glutamine + H2O = L-glutamate + NH4(+) [RHEA:15889]
  UTP + NH4(+) + ATP = CTP + ADP + phosphate + 2 H(+) [RHEA:16597]
  Regulation: Allosterically activated by GTP, when glutamine is the substrate; GTP has no effect on the reaction when ammonia is the substrate. The allosteric effector GTP functions by stabilizing the protein conformation that binds the tetrahedral intermediate(s) formed during glutamine hydrolysis. Inhibited by the product CTP, via allosteric rather than competitive inhibition.
  Evidence for the pathway: by sequence model
